MNXR184922: reaction in the MetaNetX namespace

Reaction: CO2 + (E)-9-(methylsulfanyl)nonanal oxime + 2 Flavin + 3 H2O = 2 Reduced flavin + L-hexahomomethionine + 2 O2
Not balanced or not checked.

The same reaction in each source database:
- ModelSEED rxn43025: 2 O2 + Hexahomomethionine + 2 Reduced flavin = 3 H2O + CO2 + 2 H+ + 2 Flavin + 9-Methylthiononanaldoxime
